APP: innate immunity interactions
Curated in InnateDB. Organism: Homo sapiens.

ACE cleaves APP (protein cleavage; APP as enzyme target, ACE as enzyme). cleavage assay, PMID 17687040
ACE cleaves APP (protein cleavage; APP as enzyme target, ACE as enzyme). cleavage assay, PMID 19773553
ADAM33 cleaves APP (cleavage reaction; APP as enzyme, ADAM33 as enzyme). protease assay, PMID 14676211
AICDA physically associates with APP (physical association). protein array, PMID 21832049
APP physically associates with ABCF1 (physical association). protein array, PMID 21832049
APP physically associates with ABLIM1 (physical association). protein array, PMID 21832049
APP physically associates with ACAD10 (physical association). protein array, PMID 21832049
APP physically associates with ACBD6 (physical association). protein array, PMID 21832049
APP physically associates with ACO2 (physical association). protein array, PMID 21832049
APP physically associates with ACSL4 (physical association). protein array, PMID 21832049
APP physically associates with ACTR1B (physical association). protein array, PMID 21832049
APP physically associates with ADAP2 (CENTA2) (physical association). protein array, PMID 21832049
APP physically associates with ADAT2 (physical association). protein array, PMID 21832049
APP physically associates with ADD2 (physical association). protein array, PMID 21832049
APP physically associates with ADH5 (physical association). protein array, PMID 21832049
APP physically associates with ADRM1 (physical association). protein array, PMID 21832049
APP physically associates with AFAP1L2 (physical association). protein array, PMID 21832049
APP physically associates with AGPAT3 (physical association). protein array, PMID 21832049
APP physically associates with AICDA (physical association). protein array, PMID 21832049
APP physically associates with AIFM3 (physical association). protein array, PMID 21832049
APP physically associates with AIMP1 (SCYE1) (physical association). protein array, PMID 21832049
APP physically associates with AK4 (physical association). protein array, PMID 21832049
APP physically associates with AKNAD1 (physical association). protein array, PMID 21832049
APP physically associates with ALDH4A1 (physical association). protein array, PMID 21832049
APP physically associates with ALDOB (physical association). protein array, PMID 21832049
APP physically associates with ALS2CR8 (physical association). protein array, PMID 21832049
APP physically associates with AMOT (physical association). protein array, PMID 21832049
APP physically associates with ANKRD50 (physical association). protein array, PMID 21832049
APP physically associates with ANKS6 (physical association). protein array, PMID 21832049
APP physically associates with ANKZF1 (physical association). protein array, PMID 21832049
APP physically associates with ANXA9 (physical association). protein array, PMID 21832049
APP physically associates with APEX2 (physical association). protein array, PMID 21832049
APP physically associates with APLF (physical association). protein array, PMID 21832049
APP physically associates with APRT (physical association). protein array, PMID 21832049
APP physically associates with ARFGAP1 (physical association). protein array, PMID 21832049
APP physically associates with ARFIP2 (physical association). protein array, PMID 21832049
APP physically associates with ARHGAP24 (physical association). protein array, PMID 21832049
APP physically associates with ARHGEF40 (physical association). protein array, PMID 21832049
APP physically associates with ARID3A (physical association). protein array, PMID 21832049
APP physically associates with ARL4C (physical association). protein array, PMID 21832049
APP physically associates with ARL4D (physical association). protein array, PMID 21832049
APP physically associates with ARMC1 (physical association). protein array, PMID 21832049
APP physically associates with ARNT2 (physical association). protein array, PMID 21832049
APP physically associates with ARPC1B (physical association). protein array, PMID 21832049
APP physically associates with ASAP (physical association). protein array, PMID 21832049
APP physically associates with ASPSCR1 (physical association). protein array, PMID 21832049
APP physically associates with ASXL1 (physical association). protein array, PMID 21832049
APP physically associates with ASXL2 (physical association). protein array, PMID 21832049
APP physically associates with ATF2 (physical association). protein array, PMID 21832049
APP physically associates with ATF6 (physical association). protein array, PMID 21832049
APP physically associates with ATG16L1 (physical association). protein array, PMID 21832049
APP physically associates with ATP5C1 (physical association). protein array, PMID 21832049
APP physically associates with ATP5H (physical association). protein array, PMID 21832049
APP physically associates with ATP6V1G1 (physical association). protein array, PMID 21832049
APP physically associates with ATXN7L3 (physical association). protein array, PMID 21832049
APP physically associates with AURKA (STK6) (physical association). protein array, PMID 21832049
APP physically associates with AVPI1 (physical association). protein array, PMID 21832049
APP physically associates with BAIAP2 (physical association). protein array, PMID 21832049
APP physically associates with BBX (physical association). protein array, PMID 21832049
APP physically associates with BCAR3 (physical association). protein array, PMID 21832049
APP physically associates with BCAT2 (physical association). protein array, PMID 21832049
APP physically associates with BCKDK (physical association). protein array, PMID 21832049
APP physically associates with BCL7C (physical association). protein array, PMID 21832049
APP physically associates with BIK (physical association). protein array, PMID 21832049
APP physically associates with BIN1 (physical association). protein array, PMID 21832049
APP physically associates with BLOC1S1 (physical association). protein array, PMID 21832049
APP physically associates with BLOC1S2 (physical association). protein array, PMID 21832049
APP physically associates with BMX (physical association). protein array, PMID 21832049
APP physically associates with BOD1 (FAM44B) (physical association). protein array, PMID 21832049
APP physically associates with BRD3 (physical association). protein array, PMID 21832049
APP physically associates with BRWD1 (physical association). protein array, PMID 21832049
APP physically associates with BTF3 (physical association). protein array, PMID 21832049
APP physically associates with BUD31 (physical association). protein array, PMID 21832049
APP physically associates with BYSL (physical association). protein array, PMID 21832049
APP physically associates with C11orf63 (physical association). protein array, PMID 21832049
APP physically associates with C17orf85 (physical association). protein array, PMID 21832049
APP physically associates with C1orf87 (physical association). protein array, PMID 21832049
APP physically associates with C9orf41 (physical association). protein array, PMID 21832049
APP physically associates with CACNB1 (physical association). protein array, PMID 21832049
APP physically associates with CAPNS2 (physical association). protein array, PMID 21832049
APP physically associates with CASZ1 (physical association). protein array, PMID 21832049
APP physically associates with CAT (physical association). protein array, PMID 21832049
APP physically associates with CCDC106 (physical association). protein array, PMID 21832049
APP physically associates with CCDC115 (physical association). protein array, PMID 21832049
APP physically associates with CCDC15 (physical association). protein array, PMID 21832049
APP physically associates with CCDC59 (physical association). protein array, PMID 21832049
APP physically associates with CCDC60 (physical association). protein array, PMID 21832049
APP physically associates with CCNB1IP1 (physical association). protein array, PMID 21832049
APP physically associates with CCNB3 (physical association). protein array, PMID 21832049
APP physically associates with CCNL1 (physical association). protein array, PMID 21832049
APP physically associates with CD74 (physical association). protein array, PMID 21832049
APP physically associates with CDC20 (physical association). protein array, PMID 21832049
APP physically associates with CDK16 (PCTK1) (physical association). protein array, PMID 21832049
APP physically associates with CDK17 (PCTK2) (physical association). protein array, PMID 21832049
APP physically associates with CDK3 (physical association). protein array, PMID 21832049
APP physically associates with CDKL3 (physical association). protein array, PMID 21832049
APP physically associates with CDKN1A (physical association; CDKN1A DNA). protein array, PMID 21832049
APP physically associates with CELF2 (CUGBP2) (physical association). protein array, PMID 21832049
APP physically associates with CEP57 (physical association). protein array, PMID 21832049
APP physically associates with CHGB (physical association). protein array, PMID 21832049
APP physically associates with CHKA (physical association). protein array, PMID 21832049
APP physically associates with CIRH1A (physical association). protein array, PMID 21832049
APP physically associates with CLEC3B (physical association). protein array, PMID 21832049
APP physically associates with CLIP4 (physical association). protein array, PMID 21832049
APP physically associates with CMAS (physical association). protein array, PMID 21832049
APP physically associates with COASY (physical association). protein array, PMID 21832049
APP physically associates with COIL (physical association). protein array, PMID 21832049
APP physically associates with COL14A1 (physical association). protein array, PMID 21832049
APP physically associates with COPS7B (physical association). protein array, PMID 21832049
APP physically associates with COX6A2 (physical association). protein array, PMID 21832049
APP physically associates with CPLX2 (physical association). protein array, PMID 21832049
APP physically associates with CPLX3 (physical association). protein array, PMID 21832049
APP physically associates with CRADD (physical association). protein array, PMID 21832049
APP physically associates with CRIP2 (physical association). protein array, PMID 21832049
APP physically associates with CSAG1 (physical association). protein array, PMID 21832049
APP physically associates with CSNK1D (physical association). protein array, PMID 21832049
APP physically associates with CSNK1E (physical association). protein array, PMID 21832049
APP physically associates with CSNK2A1 (physical association). protein array, PMID 21832049
APP physically associates with CTF1 (physical association). protein array, PMID 21832049
APP physically associates with CTNNA1 (physical association). protein array, PMID 21832049
APP physically associates with CTNND1 (physical association). protein array, PMID 21832049
APP physically associates with CUL3 (physical association). protein array, PMID 21832049
APP physically associates with CWC15 (HSPC148) (physical association). protein array, PMID 21832049
APP physically associates with CWF19L2 (physical association). protein array, PMID 21832049
APP physically associates with DCDC2 (physical association). protein array, PMID 21832049
APP physically associates with DCTN6 (physical association). protein array, PMID 21832049
APP physically associates with DCX (physical association). protein array, PMID 21832049
APP physically associates with DDHD2 (physical association). protein array, PMID 21832049
APP physically associates with DDX1 (physical association). protein array, PMID 21832049
APP physically associates with DDX17 (physical association). protein array, PMID 21832049
APP physically associates with DDX18 (physical association). protein array, PMID 21832049
APP physically associates with DDX19B (physical association). protein array, PMID 21832049
APP physically associates with DDX42 (physical association). protein array, PMID 21832049
APP physically associates with DDX43 (physical association). protein array, PMID 21832049
APP physically associates with DDX47 (physical association). protein array, PMID 21832049
APP physically associates with DDX55 (physical association). protein array, PMID 21832049
APP physically associates with DEDD (physical association). protein array, PMID 21832049
APP physically associates with DEF6 (physical association). protein array, PMID 21832049
APP physically associates with DFFB (physical association). protein array, PMID 21832049
APP physically associates with DHX58 (LGP2) (physical association). protein array, PMID 21832049
APP physically associates with DIRAS1 (physical association). protein array, PMID 21832049
APP physically associates with DMD (physical association). protein array, PMID 21832049
APP physically associates with DNAJB1 (physical association). protein array, PMID 21832049
APP physically associates with DNAJC8 (physical association). protein array, PMID 21832049
APP physically associates with DNM2 (physical association). protein array, PMID 21832049
APP physically associates with DPY19L2P1 (physical association). protein array, PMID 21832049
APP physically associates with DPY19L2P4 (physical association). protein array, PMID 21832049
APP physically associates with DUS3L (physical association). protein array, PMID 21832049
APP physically associates with DYNLRB2 (physical association). protein array, PMID 21832049
APP physically associates with DYRK2 (physical association). protein array, PMID 21832049
APP physically associates with E2F8 (physical association). protein array, PMID 21832049
APP physically associates with ECH1 (physical association). protein array, PMID 21832049
APP physically associates with ECHDC1 (physical association). protein array, PMID 21832049
APP physically associates with ECHDC2 (physical association). protein array, PMID 21832049
APP physically associates with EEPD1 (physical association). protein array, PMID 21832049
APP physically associates with EIF1 (physical association). protein array, PMID 21832049
APP physically associates with EIF1AX (physical association). protein array, PMID 21832049
APP physically associates with EIF2B5 (physical association). protein array, PMID 21832049
APP physically associates with EIF2S2 (physical association). protein array, PMID 21832049
APP physically associates with EIF3G (physical association). protein array, PMID 21832049
APP physically associates with EIF4E2 (physical association). protein array, PMID 21832049
APP physically associates with EIF5 (physical association). protein array, PMID 21832049
APP physically associates with ELK1 (physical association). protein array, PMID 21832049
APP physically associates with ELK3 (physical association; ELK3 DNA). protein array, PMID 21832049
APP physically associates with EME1 (physical association). protein array, PMID 21832049
APP physically associates with EMG1 (physical association). protein array, PMID 21832049
APP physically associates with ENO3 (physical association). protein array, PMID 21832049
APP physically associates with ENY2 (physical association). protein array, PMID 21832049
APP physically associates with EPB41L2 (physical association). protein array, PMID 21832049
APP physically associates with EPB41L4A (physical association). protein array, PMID 21832049
APP physically associates with EPB41L5 (physical association). protein array, PMID 21832049
APP physically associates with EPB49 (physical association). protein array, PMID 21832049
APP physically associates with ERG (physical association). protein array, PMID 21832049
APP physically associates with ERMN (physical association). protein array, PMID 21832049
APP physically associates with ETV3 (physical association). protein array, PMID 21832049
APP physically associates with FAM116B (physical association). protein array, PMID 21832049
APP physically associates with FAM126B (physical association). protein array, PMID 21832049
APP physically associates with FAM190B (CCSER2) (physical association). protein array, PMID 21832049
APP physically associates with FAM190B (physical association). protein array, PMID 21832049
APP physically associates with FAM32A (physical association). protein array, PMID 21832049
APP physically associates with FAM53A (physical association). protein array, PMID 21832049
APP physically associates with FAM64A (physical association). protein array, PMID 21832049
APP physically associates with FANCI (physical association). protein array, PMID 21832049
APP physically associates with FANCM (physical association). protein array, PMID 21832049
APP physically associates with FCHO1 (physical association). protein array, PMID 21832049
APP physically associates with FEN1 (physical association). protein array, PMID 21832049
APP physically associates with FGF12 (physical association). protein array, PMID 21832049
APP physically associates with FGF16 (physical association). protein array, PMID 21832049
APP physically associates with FIP1L1 (physical association). protein array, PMID 21832049
APP physically associates with FKBP1A (physical association). protein array, PMID 21832049
APP physically associates with FLOT2 (physical association). protein array, PMID 21832049
APP physically associates with FMNL1 (physical association). protein array, PMID 21832049
APP physically associates with FNDC3A (physical association). protein array, PMID 21832049
APP physically associates with FUBP3 (physical association). protein array, PMID 21832049
APP physically associates with G3BP1 (physical association). protein array, PMID 21832049
APP physically associates with GABARAPL2 (physical association). protein array, PMID 21832049
APP physically associates with GABPA (physical association). protein array, PMID 21832049
APP physically associates with GADD45GIP1 (physical association). protein array, PMID 21832049
APP physically associates with GAK (physical association). protein array, PMID 21832049
APP physically associates with GALK1 (physical association). protein array, PMID 21832049
APP physically associates with GAPDH (physical association). protein array, PMID 21832049
APP physically associates with GBA2 (physical association). protein array, PMID 21832049
APP physically associates with GCC1 (physical association). protein array, PMID 21832049
APP physically associates with GFAP (physical association). protein array, PMID 21832049
APP physically associates with GIMAP4 (physical association). protein array, PMID 21832049
APP physically associates with GJB1 (physical association). protein array, PMID 21832049
APP physically associates with GLRX5 (physical association). protein array, PMID 21832049
APP physically associates with GNL2 (physical association). protein array, PMID 21832049
APP physically associates with GOLGA4 (physical association). protein array, PMID 21832049
APP physically associates with GORAB (SCYL1BP1) (physical association). protein array, PMID 21832049
APP physically associates with GOSR2 (physical association). protein array, PMID 21832049
APP physically associates with GPANK1 (physical association). protein array, PMID 21832049
APP physically associates with GPKOW (physical association). protein array, PMID 21832049
APP physically associates with GPT2 (physical association). protein array, PMID 21832049
APP physically associates with GRB10 (physical association). protein array, PMID 21832049
APP physically associates with GTF2E2 (physical association). protein array, PMID 21832049
APP physically associates with GTPBP1 (physical association). protein array, PMID 21832049
APP physically associates with GYG2 (physical association). protein array, PMID 21832049
APP physically associates with GYS1 (physical association). protein array, PMID 21832049
APP physically associates with HADH (physical association). protein array, PMID 21832049
APP physically associates with HBG1 (physical association). protein array, PMID 21832049
APP physically associates with HBS1L (physical association). protein array, PMID 21832049
APP physically associates with HDAC4 (physical association). protein array, PMID 21832049
APP physically associates with HDDC3 (physical association). protein array, PMID 21832049
APP physically associates with HERPUD1 (physical association). protein array, PMID 21832049
APP physically associates with HEYL (physical association). protein array, PMID 21832049
APP physically associates with HGS (physical association). protein array, PMID 21832049
APP physically associates with HINT2 (physical association). protein array, PMID 21832049
APP physically associates with HIST1H2BA (physical association). protein array, PMID 21832049
APP physically associates with HIST1H2BM (physical association). protein array, PMID 21832049
APP physically associates with HIST2H2AA3 (physical association). protein array, PMID 21832049
APP physically associates with HK1 (physical association). protein array, PMID 21832049
APP physically associates with HMGB2 (physical association). protein array, PMID 21832049
APP physically associates with HNRNPA1 (physical association). protein array, PMID 21832049
APP physically associates with HNRPA1 (physical association). protein array, PMID 21832049
APP physically associates with HOMER2 (physical association). protein array, PMID 21832049
APP physically associates with HOMER3 (physical association). protein array, PMID 21832049
APP physically associates with HP1BP3 (physical association). protein array, PMID 21832049
APP physically associates with HS3ST1 (physical association). protein array, PMID 21832049
APP physically associates with HSPB7 (physical association). protein array, PMID 21832049
APP physically associates with HSPBP1 (physical association). protein array, PMID 21832049
APP physically associates with HSPD1 (physical association). protein array, PMID 21832049
APP physically associates with IER3 (physical association). protein array, PMID 21832049
APP physically associates with IFIH1 (physical association). protein array, PMID 21832049
APP physically associates with IFLTD1 (physical association). protein array, PMID 21832049
APP physically associates with IFRD2 (physical association). protein array, PMID 21832049
APP physically associates with IGBP1 (physical association). protein array, PMID 21832049
APP physically associates with IKIP (physical association). protein array, PMID 21832049
APP physically associates with IL15 (physical association). protein array, PMID 21832049
APP physically associates with IMP4 (physical association). protein array, PMID 21832049
APP physically associates with ING2 (physical association). protein array, PMID 21832049
APP physically associates with IQCH (physical association). protein array, PMID 21832049
APP physically associates with IRS1 (physical association). protein array, PMID 21832049
APP physically associates with ISL1 (physical association). protein array, PMID 21832049
APP physically associates with ITGB3BP (physical association). protein array, PMID 21832049
APP physically associates with KCNAB1 (physical association). protein array, PMID 21832049
APP physically associates with KCNAB3 (physical association). protein array, PMID 21832049
APP physically associates with KCNN3 (physical association). protein array, PMID 21832049
APP physically associates with KCTD18 (physical association). protein array, PMID 21832049
APP physically associates with KIF2C (physical association). protein array, PMID 21832049
APP physically associates with KIF3A (physical association). protein array, PMID 21832049
APP physically associates with KIF3B (physical association). protein array, PMID 21832049
APP physically associates with KIFC3 (physical association). protein array, PMID 21832049
APP physically associates with KLC2 (physical association). protein array, PMID 21832049
APP physically associates with KLC4 (physical association). protein array, PMID 21832049
APP physically associates with KLF12 (physical association). protein array, PMID 21832049
APP physically associates with KRAS (physical association). protein array, PMID 21832049
APP physically associates with KRTCAP2 (physical association). protein array, PMID 21832049
APP physically associates with LACRT (physical association). protein array, PMID 21832049
APP physically associates with LAP3 (physical association). protein array, PMID 21832049
APP physically associates with LARP1B (physical association). protein array, PMID 21832049
APP physically associates with LARP4 (physical association). protein array, PMID 21832049
APP physically associates with LARP6 (physical association). protein array, PMID 21832049
APP physically associates with LARP7 (physical association). protein array, PMID 21832049
APP physically associates with LATS1 (physical association). protein array, PMID 21832049
APP physically associates with LCP2 (physical association). protein array, PMID 21832049
APP physically associates with LIMA1 (physical association). protein array, PMID 21832049
APP physically associates with LMCD1 (physical association). protein array, PMID 21832049
APP physically associates with LNX1 (physical association). protein array, PMID 21832049
APP physically associates with LRRC59 (physical association). protein array, PMID 21832049
APP physically associates with LRRC8D (physical association). protein array, PMID 21832049
APP physically associates with LSM6 (physical association). protein array, PMID 21832049
APP physically associates with LUC7L2 (physical association). protein array, PMID 21832049
APP physically associates with LYRM7 (physical association). protein array, PMID 21832049
APP physically associates with MAGEH1 (physical association). protein array, PMID 21832049
APP physically associates with MAP1LC3A (physical association). protein array, PMID 21832049
APP physically associates with MAP2 (physical association). protein array, PMID 21832049
APP physically associates with MAP9 (ASAP) (physical association). protein array, PMID 21832049
APP physically associates with MAPK13 (physical association). protein array, PMID 21832049
APP physically associates with MAPK7 (physical association). protein array, PMID 21832049
APP physically associates with MCM7 (physical association). protein array, PMID 21832049
APP physically associates with MED24 (physical association). protein array, PMID 21832049
APP physically associates with MED8 (physical association). protein array, PMID 21832049
APP physically associates with MESDC2 (physical association). protein array, PMID 21832049
APP physically associates with MLLT6 (physical association). protein array, PMID 21832049
APP physically associates with MLX (physical association). protein array, PMID 21832049
APP physically associates with MND1 (physical association). protein array, PMID 21832049
APP physically associates with MOB1A (physical association). protein array, PMID 21832049
APP physically associates with MOB3A (MOBKL2A) (physical association). protein array, PMID 21832049
APP physically associates with MOB3C (MOBKL2C) (physical association). protein array, PMID 21832049
APP physically associates with MORF4L1 (physical association). protein array, PMID 21832049
APP physically associates with MPG (physical association). protein array, PMID 21832049
APP physically associates with MPP3 (physical association). protein array, PMID 21832049
APP physically associates with MRPL1 (physical association). protein array, PMID 21832049
APP physically associates with MRPL10 (physical association). protein array, PMID 21832049
APP physically associates with MRPL11 (physical association). protein array, PMID 21832049
APP physically associates with MRPL19 (physical association). protein array, PMID 21832049
APP physically associates with MRPL28 (physical association). protein array, PMID 21832049
APP physically associates with MRPL34 (physical association). protein array, PMID 21832049
APP physically associates with MRPL35 (physical association). protein array, PMID 21832049
APP physically associates with MRPL49 (physical association). protein array, PMID 21832049
APP physically associates with MRPS18A (physical association). protein array, PMID 21832049
APP physically associates with MRPS24 (physical association). protein array, PMID 21832049
APP physically associates with MSL3 (physical association). protein array, PMID 21832049
APP physically associates with MTG1 (physical association). protein array, PMID 21832049
APP physically associates with MUTED (physical association). protein array, PMID 21832049
APP physically associates with MX1 (physical association). protein array, PMID 21832049
APP physically associates with MXI1 (physical association). protein array, PMID 21832049
APP physically associates with MYBBP1A (physical association). protein array, PMID 21832049
APP physically associates with MYL5 (physical association). protein array, PMID 21832049
APP physically associates with NAT6 (physical association). protein array, PMID 21832049
APP physically associates with NBPF3 (physical association). protein array, PMID 21832049
APP physically associates with NECAP1 (physical association). protein array, PMID 21832049
APP physically associates with NEDD9 (physical association). protein array, PMID 21832049
APP physically associates with NFKBIB (physical association). protein array, PMID 21832049
APP physically associates with NFYA (physical association). protein array, PMID 21832049
APP physically associates with NKIRAS1 (physical association). protein array, PMID 21832049
APP physically associates with NME3 (physical association). protein array, PMID 21832049
APP physically associates with NMT2 (physical association). protein array, PMID 21832049
APP physically associates with NOB1 (physical association). protein array, PMID 21832049
APP physically associates with NOL7 (physical association). protein array, PMID 21832049
APP physically associates with NOLC1 (physical association). protein array, PMID 21832049
APP physically associates with NPM1 (physical association). protein array, PMID 21832049
APP physically associates with NR1D1 (physical association). protein array, PMID 21832049
APP physically associates with NSRP1 (CCDC55) (physical association). protein array, PMID 21832049
APP physically associates with NUAK1 (physical association). protein array, PMID 21832049
APP physically associates with NUAK2 (physical association). protein array, PMID 21832049
APP physically associates with NUSAP1 (physical association). protein array, PMID 21832049
APP physically associates with OAS2 (physical association). protein array, PMID 21832049
APP physically associates with OCEL1 (physical association). protein array, PMID 21832049
APP physically associates with ODF2 (physical association). protein array, PMID 21832049
APP physically associates with OLFML2A (physical association). protein array, PMID 21832049
APP physically associates with OR2W1 (physical association). protein array, PMID 21832049
APP physically associates with OR8B3 (physical association). protein array, PMID 21832049
APP physically associates with ORC6 (physical association). protein array, PMID 21832049
APP physically associates with OSBPL11 (physical association). protein array, PMID 21832049
APP physically associates with OTX2 (physical association). protein array, PMID 21832049
APP physically associates with PACRG (physical association). protein array, PMID 21832049
APP physically associates with PADI4 (physical association). protein array, PMID 21832049
APP physically associates with PAK4 (physical association). protein array, PMID 21832049
APP physically associates with PAK6 (physical association). protein array, PMID 21832049
APP physically associates with PAPSS2 (physical association). protein array, PMID 21832049
APP physically associates with PCBD2 (physical association). protein array, PMID 21832049
APP physically associates with PCK1 (physical association). protein array, PMID 21832049
APP physically associates with PDAP1 (physical association). protein array, PMID 21832049
APP physically associates with PDE4D (physical association). protein array, PMID 21832049
APP physically associates with PDE6H (physical association). protein array, PMID 21832049
APP physically associates with PDZD4 (physical association). protein array, PMID 21832049
APP physically associates with PECI (physical association). protein array, PMID 21832049
APP physically associates with PHF20L1 (physical association). protein array, PMID 21832049
APP physically associates with PHF7 (physical association). protein array, PMID 21832049
APP physically associates with PHGDH (physical association). protein array, PMID 21832049
APP physically associates with PHYH (physical association). protein array, PMID 21832049
APP physically associates with PIP5K2C (physical association). protein array, PMID 21832049
APP physically associates with PLA2G4D (physical association). protein array, PMID 21832049
APP physically associates with PLEKHG2 (physical association). protein array, PMID 21832049
APP physically associates with PLEKHJ1 (physical association). protein array, PMID 21832049
APP physically associates with PLEKHO2 (physical association). protein array, PMID 21832049
APP physically associates with PLIN3 (M6PRBP1) (physical association). protein array, PMID 21832049
APP physically associates with PLK1 (physical association). protein array, PMID 21832049
APP physically associates with PLSCR1 (physical association). protein array, PMID 21832049
APP physically associates with PNKD (physical association). protein array, PMID 21832049
APP physically associates with PNKP (physical association). protein array, PMID 21832049
APP physically associates with POGK (physical association). protein array, PMID 21832049
APP physically associates with POGZ (physical association). protein array, PMID 21832049
APP physically associates with POLD3 (physical association). protein array, PMID 21832049
APP physically associates with POLE3 (physical association). protein array, PMID 21832049
APP physically associates with POLR2K (physical association). protein array, PMID 21832049
APP physically associates with POP7 (physical association). protein array, PMID 21832049
APP physically associates with PP2D1 (physical association). protein array, PMID 21832049
APP physically associates with PPAN (physical association). protein array, PMID 21832049
APP physically associates with PPFIBP2 (physical association). protein array, PMID 21832049
APP physically associates with PPHLN1 (physical association). protein array, PMID 21832049
APP physically associates with PPID (physical association). protein array, PMID 21832049
APP physically associates with PPP1R14A (physical association). protein array, PMID 21832049
APP physically associates with PPP1R8 (physical association). protein array, PMID 21832049
APP physically associates with PRDX5 (physical association). protein array, PMID 21832049
APP physically associates with PRR14 (physical association). protein array, PMID 21832049
APP physically associates with PRR15 (physical association). protein array, PMID 21832049
APP physically associates with PRR16 (physical association). protein array, PMID 21832049
APP physically associates with PRRC1 (physical association). protein array, PMID 21832049
APP physically associates with PRSS23 (physical association). protein array, PMID 21832049
APP physically associates with PSMA1 (physical association). protein array, PMID 21832049
APP physically associates with PSMC1 (physical association). protein array, PMID 21832049
APP physically associates with PSMD11 (physical association). protein array, PMID 21832049
APP physically associates with PSRC1 (physical association). protein array, PMID 21832049
APP physically associates with PTBP1 (physical association). protein array, PMID 21832049
APP physically associates with PTP4A1 (physical association). protein array, PMID 21832049
APP physically associates with PTPN12 (physical association). protein array, PMID 21832049
APP physically associates with PTPN7 (physical association). protein array, PMID 21832049
APP physically associates with PTTG2 (physical association). protein array, PMID 21832049
APP physically associates with PYCR2 (physical association). protein array, PMID 21832049
APP physically associates with QKI (physical association). protein array, PMID 21832049
APP physically associates with RAB40B (physical association). protein array, PMID 21832049
APP physically associates with RAD51AP1 (physical association). protein array, PMID 21832049
APP physically associates with RAP1B (physical association). protein array, PMID 21832049
APP physically associates with RASA1 (physical association). protein array, PMID 21832049
APP physically associates with RASGRP3 (physical association). protein array, PMID 21832049
APP physically associates with RASL10B (physical association). protein array, PMID 21832049
APP physically associates with RASL11B (physical association). protein array, PMID 21832049
APP physically associates with RASL12 (physical association). protein array, PMID 21832049
APP physically associates with RBM42 (physical association). protein array, PMID 21832049
APP physically associates with RBM8A (physical association). protein array, PMID 21832049
APP physically associates with RGL1 (physical association). protein array, PMID 21832049
APP physically associates with RGS10 (physical association). protein array, PMID 21832049
APP physically associates with RGS14 (physical association). protein array, PMID 21832049
APP physically associates with RGS3 (physical association). protein array, PMID 21832049
APP physically associates with RGS5 (physical association). protein array, PMID 21832049
APP physically associates with RIPPLY1 (physical association). protein array, PMID 21832049
APP physically associates with RNF32 (physical association). protein array, PMID 21832049
APP physically associates with RNF41 (physical association). protein array, PMID 21832049
APP physically associates with RNMTL1 (physical association). protein array, PMID 21832049
APP physically associates with RNPC3 (physical association). protein array, PMID 21832049
APP physically associates with ROPN1L (physical association). protein array, PMID 21832049
APP physically associates with RP9 (physical association). protein array, PMID 21832049
APP physically associates with RPF2 (BXDC1) (physical association). protein array, PMID 21832049
APP physically associates with RPL12 (physical association). protein array, PMID 21832049
APP physically associates with RPL23 (physical association). protein array, PMID 21832049
APP physically associates with RPL30 (physical association). protein array, PMID 21832049
APP physically associates with RPL31 (physical association). protein array, PMID 21832049
APP physically associates with RPL36 (physical association). protein array, PMID 21832049
APP physically associates with RPL41 (physical association). protein array, PMID 21832049
APP physically associates with RPS10 (physical association). protein array, PMID 21832049
APP physically associates with RPS11 (physical association). protein array, PMID 21832049
APP physically associates with RPS12 (physical association). protein array, PMID 21832049
APP physically associates with RPS16 (physical association). protein array, PMID 21832049
APP physically associates with RPS19 (physical association). protein array, PMID 21832049
APP physically associates with RPS20 (physical association). protein array, PMID 21832049
APP physically associates with RPS6KB1 (physical association). protein array, PMID 21832049
APP physically associates with RPS9 (physical association). protein array, PMID 21832049
APP physically associates with RPUSD2 (physical association). protein array, PMID 21832049
APP physically associates with RRP15 (physical association). protein array, PMID 21832049
APP physically associates with RSRC2 (physical association). protein array, PMID 21832049
APP physically associates with RTF1 (physical association). protein array, PMID 21832049
APP physically associates with RUSC1 (physical association). protein array, PMID 21832049
APP physically associates with SAMHD1 (physical association). protein array, PMID 21832049
APP physically associates with SART1 (physical association). protein array, PMID 21832049
APP physically associates with SCEL (physical association). protein array, PMID 21832049
APP physically associates with SCYL1 (physical association). protein array, PMID 21832049
APP physically associates with SDC1 (physical association). protein array, PMID 21832049
APP physically associates with SECISBP2 (physical association). protein array, PMID 21832049
APP physically associates with SENP2 (physical association). protein array, PMID 21832049
APP physically associates with SEPT5 (physical association). protein array, PMID 21832049
APP physically associates with SEPT9 (physical association). protein array, PMID 21832049
APP physically associates with SERBP1 (physical association). protein array, PMID 21832049
APP physically associates with SERP1 (physical association). protein array, PMID 21832049
APP physically associates with SERPIND1 (physical association). protein array, PMID 21832049
APP physically associates with SETBP1 (physical association). protein array, PMID 21832049
APP physically associates with SF3B14 (physical association). protein array, PMID 21832049
APP physically associates with SH3GL2 (physical association). protein array, PMID 21832049
APP physically associates with SH3GLB1 (physical association). protein array, PMID 21832049
APP physically associates with SH3RF2 (physical association). protein array, PMID 21832049
APP physically associates with SHOC2 (physical association). protein array, PMID 21832049
APP physically associates with SIRT5 (physical association). protein array, PMID 21832049
APP physically associates with SIRT7 (physical association). protein array, PMID 21832049
APP physically associates with SIVA1 (physical association). protein array, PMID 21832049
APP physically associates with SLAIN2 (physical association). protein array, PMID 21832049
APP physically associates with SLC4A1AP (physical association). protein array, PMID 21832049
APP physically associates with SMAD1 (physical association). protein array, PMID 21832049
APP physically associates with SMAD3 (physical association). protein array, PMID 21832049
APP physically associates with SMAP1 (physical association). protein array, PMID 21832049
APP physically associates with SMTNL2 (physical association). protein array, PMID 21832049
APP physically associates with SNRP70 (physical association). protein array, PMID 21832049
APP physically associates with SOCS3 (physical association; SOCS3 RNA). protein array, PMID 21832049
APP physically associates with SOCS5 (physical association). protein array, PMID 21832049
APP physically associates with SOX5 (physical association). protein array, PMID 21832049
APP physically associates with SP2 (physical association). protein array, PMID 21832049
APP physically associates with SPANXN3 (physical association). protein array, PMID 21832049
APP physically associates with SPATA2 (physical association). protein array, PMID 21832049
APP physically associates with SPZ1 (physical association). protein array, PMID 21832049
APP physically associates with SRRT (physical association). protein array, PMID 21832049
APP physically associates with STAC (physical association). protein array, PMID 21832049
APP physically associates with STAU1 (physical association). protein array, PMID 21832049
APP physically associates with STK25 (physical association). protein array, PMID 21832049
APP physically associates with STK40 (physical association). protein array, PMID 21832049
APP physically associates with STOML2 (physical association). protein array, PMID 21832049
APP physically associates with STXBP1 (physical association). protein array, PMID 21832049
APP physically associates with SURF2 (physical association). protein array, PMID 21832049
APP physically associates with SYCP2L (physical association). protein array, PMID 21832049
APP physically associates with TAB2 (physical association). protein array, PMID 21832049
APP physically associates with TACO1 (CCDC44) (physical association). protein array, PMID 21832049
APP physically associates with TAF1B (physical association). protein array, PMID 21832049
APP physically associates with TAF6 (physical association; TAF6 RNA). protein array, PMID 21832049
APP physically associates with TAF9B (physical association). protein array, PMID 21832049
APP physically associates with TARBP2 (physical association). protein array, PMID 21832049
APP physically associates with TASP1 (physical association). protein array, PMID 21832049
APP physically associates with TBC1D10C (physical association). protein array, PMID 21832049
APP physically associates with TBC1D7 (physical association). protein array, PMID 21832049
APP physically associates with TBCC (physical association). protein array, PMID 21832049
APP physically associates with TBPL1 (physical association). protein array, PMID 21832049
APP physically associates with TCEA1 (physical association). protein array, PMID 21832049
APP physically associates with TCEAL2 (physical association). protein array, PMID 21832049
APP physically associates with TCEANC (physical association). protein array, PMID 21832049
APP physically associates with TCF19 (physical association). protein array, PMID 21832049
APP physically associates with TCP10 (physical association). protein array, PMID 21832049
APP physically associates with TCP10L (physical association). protein array, PMID 21832049
APP physically associates with TCP11 (physical association). protein array, PMID 21832049
APP physically associates with TCP11L1 (physical association). protein array, PMID 21832049
APP physically associates with TFPT (physical association). protein array, PMID 21832049
APP physically associates with TGFBR2 (physical association). protein array, PMID 21832049
APP physically associates with TIGD1 (physical association). protein array, PMID 21832049
APP physically associates with TIPIN (physical association). protein array, PMID 21832049
APP physically associates with TK1 (physical association). protein array, PMID 21832049
APP physically associates with TLE3 (physical association). protein array, PMID 21832049
APP physically associates with TMA7 (CCDC72) (physical association). protein array, PMID 21832049
APP physically associates with TOB1 (physical association). protein array, PMID 21832049
APP physically associates with TOM1L2 (physical association). protein array, PMID 21832049
APP physically associates with TOX2 (physical association). protein array, PMID 21832049
APP physically associates with TPD52L3 (physical association). protein array, PMID 21832049
APP physically associates with TPH1 (physical association). protein array, PMID 21832049
APP physically associates with TPRXL (physical association). protein array, PMID 21832049
APP physically associates with TPT1 (physical association). protein array, PMID 21832049
APP physically associates with TRAF3IP1 (physical association). protein array, PMID 21832049
APP physically associates with TRAPPC2L (physical association). protein array, PMID 21832049
APP physically associates with TRIM40 (physical association). protein array, PMID 21832049
APP physically associates with TRIM41 (physical association). protein array, PMID 21832049
APP physically associates with TRIM52 (physical association). protein array, PMID 21832049
APP physically associates with TRIM63 (physical association). protein array, PMID 21832049
APP physically associates with TRMT2A (HTF9C) (physical association). protein array, PMID 21832049
APP physically associates with TRPT1 (physical association). protein array, PMID 21832049
APP physically associates with TRUB1 (physical association). protein array, PMID 21832049
APP physically associates with TSLP (physical association; TSLP DNA). protein array, PMID 21832049
APP physically associates with TSPY2 (physical association). protein array, PMID 21832049
APP physically associates with TSPYL1 (physical association). protein array, PMID 21832049
APP physically associates with TSSC4 (physical association). protein array, PMID 21832049
APP physically associates with TTLL7 (physical association). protein array, PMID 21832049
APP physically associates with TTPA (physical association). protein array, PMID 21832049
APP physically associates with TWF1 (physical association). protein array, PMID 21832049
APP physically associates with UBE2E2 (physical association). protein array, PMID 21832049
APP physically associates with UBE2S (physical association). protein array, PMID 21832049
APP physically associates with UBXN10 (UBXD3) (physical association). protein array, PMID 21832049
APP physically associates with UBXN6 (UBXD1) (physical association). protein array, PMID 21832049
APP physically associates with UCHL5 (physical association). protein array, PMID 21832049
APP physically associates with UNG (physical association). protein array, PMID 21832049
APP physically associates with USE1 (physical association). protein array, PMID 21832049
APP physically associates with VCY (physical association). protein array, PMID 21832049
APP physically associates with VPS33B (physical association). protein array, PMID 21832049
APP physically associates with WASH2P (physical association). protein array, PMID 21832049
APP physically associates with WDR5 (physical association). protein array, PMID 21832049
APP physically associates with WHSC1 (physical association). protein array, PMID 21832049
APP physically associates with WIBG (physical association). protein array, PMID 21832049
APP physically associates with XAF1 (physical association). protein array, PMID 21832049
APP physically associates with YY1 (physical association). protein array, PMID 21832049
APP physically associates with ZADH2 (physical association). protein array, PMID 21832049
APP physically associates with ZAP70 (physical association). protein array, PMID 21832049
APP physically associates with ZC3H3 (physical association). protein array, PMID 21832049
APP physically associates with ZC3HAV1L (physical association). protein array, PMID 21832049
APP physically associates with ZFYVE1 (physical association). protein array, PMID 21832049
APP physically associates with ZFYVE27 (physical association). protein array, PMID 21832049
APP physically associates with ZHX2 (physical association). protein array, PMID 21832049
APP physically associates with ZMAT4 (physical association). protein array, PMID 21832049
APP physically associates with ZMYM3 (physical association). protein array, PMID 21832049
APP physically associates with ZMYM5 (physical association). protein array, PMID 21832049
APP physically associates with ZNF2 (physical association). protein array, PMID 21832049
APP physically associates with ZNF22 (physical association). protein array, PMID 21832049
APP physically associates with ZNF365 (physical association). protein array, PMID 21832049
APP physically associates with ZNF410 (physical association). protein array, PMID 21832049
APP physically associates with ZNF574 (physical association). protein array, PMID 21832049
APP physically associates with ZNF622 (physical association). protein array, PMID 21832049
APP physically associates with ZNF684 (physical association). protein array, PMID 21832049
APP physically associates with ZNF706 (physical association). protein array, PMID 21832049
APP physically associates with ZNF740 (physical association). protein array, PMID 21832049
APP physically associates with ZSCAN1 (physical association). protein array, PMID 21832049
APP physically associates with ZW10 (physical association). protein array, PMID 21832049
CCL26 physically associates with APP (physical association). protein array, PMID 21832049